Pathway: L-threonine degradation via oxydo-reductase pathway
Organism: Pseudoalteromonas atlantica (strain T6c / ATCC BAA-1087)

Class: Amino-acid degradation

Sub-pathway: glycine from L-threonine
Step 1 of 2: L-threonine 3-dehydrogenase, gene tdh (Patl_0062), UniProt Q15ZU4, EC 1.1.1.103
  L-threonine + NAD(+) = (2S)-2-amino-3-oxobutanoate + NADH + H(+) [RHEA:13161]
  Cofactors: Zn(2+)
  Location: Cytoplasm
  Evidence for the pathway: by sequence model
